MNXR154509: 4-amino-5-hydroxymethyl-2-methylpyrimidine 5-phosphotransferase (ATP)

Reaction: 4-Amino-2-methyl-5-phosphomethylpyrimidine (MNXM1091947) + ATP (MNXM3) = 4-amino-2-methyl-5-(diphosphooxymethyl)pyrimidine (MNXM1101289) + ADP (MNXM40333)
Not balanced or not checked.
Compounds:
- 4-Amino-2-methyl-5-phosphomethylpyrimidine (MNXM1091947; biggM:4a2mpmpmd)
- ATP (MNXM3; chebi:30616), C10H12N5O13P3, charge -4, SMILES NC1=NC=NC2=C1N=CN2[C@@H]1O[C@H](COP(=O)([O-])OP(=O)([O-])OP(=O)([O-])[O-])[C@@H](O)[C@H]1O
- 4-amino-2-methyl-5-(diphosphooxymethyl)pyrimidine (MNXM1101289; chebi:57841), C6H8N3O7P2, charge -3, SMILES CC1=NC(N)=C(COP(=O)([O-])OP(=O)([O-])[O-])C=N1
- ADP (MNXM40333; chebi:456216), C10H12N5O10P2, charge -3, SMILES NC1=NC=NC2=C1N=CN2[C@@H]1O[C@H](COP(=O)([O-])OP(=O)([O-])[O-])[C@@H](O)[C@H]1O

The same reaction in each source database:
- BiGG AHMMPDPT (4-amino-5-hydroxymethyl-2-methylpyrimidine 5-phosphotransferase (ATP)): 2-Methyl-4-amino-5-hydroxymethylpyrimidine diphosphate + ADP C10H12N5O10P2 + H+ = ATP C10H12N5O13P3 + 4-Amino-2-methyl-5-phosphomethylpyrimidine
